Pathway figure: D-Aspartate Oxidase Gene Expression by Pyruvate Metabolism in the Yeast Cryptococcus humicola
Paper: Regulation of d-Aspartate Oxidase Gene Expression by Pyruvate Metabolism in the Yeast Cryptococcus humicola. Daiki Imanishi, et al. Microorganisms. 2021 Dec;9(12):2444. PMC8708985, F7
Automatic matches of the figure's words to Homo sapiens gene names (unchecked): GOT1, SLC17A5, SERPINF2, BRCA2, FANCD2, PSEN1

Caption: Relationship between ChPyc1 activity and ChDDO gene expression in the yeast C. humicola strain UJ1. d-Asp taken up into the cytosol by Aap induces ChDDO gene transcription via an unknown signaling pathway. Chpyc1 is indirectly involved in the regulation of ChDDO transcription via pyruvate metabolism. Pyruvate metabolisms by ChPyc1 and other enzyme(s) might regulate ChDDO gene inducible transcription by d-Asp positively and negatively, respectively.
